ST3GAL1 (CMP-N-acetylneuraminate-beta-galactosamide-alpha-2,3-sialyltransferase 1, Q02745), Sus scrofa

Lipid metabolism enzyme curated in SwissLipids (SLP:000001385). Curated reactions: 2.

1. Ganglioside GA1 (d18:1) + CMP-N-acetyl-beta-neuraminate => Ganglioside GM1b (d18:1) + H+ + CMP(2-) (RHEA:47561)
2. CMP-N-acetyl-beta-neuraminate + Ganglioside GM1 (d18:1) => H+ + CMP(2-) + Ganglioside GD1a (d18:1) (RHEA:18022)